Differences between glycolysis and the tricarboxylic acid cycle
Immunomodulatory Effects of Flavonoids: Possible Induction of T CD4+ Regulatory Cells Through Suppression of mTOR Pathway Signaling Activity. Aysooda Hosseinzade, et al. Front Immunol. 2019;10:51. PMC6366148, F2

Differences between glycolysis and the tricarboxylic acid cycle. The energy obtained from glucose oxidation and glycolysis is very different, even in oxygen-activated Th cells which use glycolysis. The same situation also is observed in cancer cells. Because of this, the tumor environment is acidic. Activated Th and cancer cells use glycolysis to supply protein, DNA, and lipids to support proliferation.
